Target: KDM8
Organism: Homo sapiens
Identifier: Q8N371
Protein name: Bifunctional peptidase and arginyl-hydroxylase JMJD5

Regulation collected from pathway and interaction resources:
- FOXP3 (Forkhead box protein P3) regulates transcription of KDM8 [HTRIdb; PMID 20554955]
- NR1I2 (Nuclear receptor subfamily 1 group I member 2) induces transcription of KDM8 [HTRI, HTRIdb, DoRothEA confidence D; PMID 19129222]
- Binding partners, no direction known: ISY1 [HINT, HuRI; PMID 33961781]; MEOX2 [HINT, HuRI; PMID 26871637]; PCYT2 [HPRD, SPIKE; PMID 16189514, 17145710]; RCCD1 [BioGRID, HINT, IntAct; PMID 24981860, 29563586, 33961781]

Intercellular roles and location: intracellular, receptor